Endonuclease 8-like 3 (gene NEIL3, UniProt Q8TAT5, HMDBP13642); also called DNA glycosylase FPG2, DNA glycosylase/AP lyase Neil3, Endonuclease VIII-like 3, Nei-like protein 3

Organism: Homo sapiens
EC: 3.2.2.-, 4.2.99.18
Specific function: DNA glycosylase which prefers single-stranded DNA (ssDNA), or partially ssDNA structures such as bubble and fork structures, to double-stranded DNA (dsDNA) (PubMed:12433996, PubMed:19170771, PubMed:22569481, PubMed:23755964). Mediates interstrand cross-link repair in response to replication stress: acts by mediating DNA glycosylase activity, cleaving one of the two N-glycosyl bonds comprising the interstrand cross-link, which avoids the formation of a double-strand break but generates an abasic site that is bypassed by translesion synthesis polymerases (By similarity). In vitro, displays strong glycosylase activity towards the hydantoin lesions spiroiminodihydantoin (Sp) and guanidinohydantoin (Gh) in both ssDNA and dsDNA; also recognizes FapyA, FapyG, 5-OHU, 5-OHC, 5-OHMH, Tg and 8-oxoA lesions in ssDNA (PubMed:12433996, PubMed:19170771, PubMed:22569481, PubMed:23755964). No activity on 8-oxoG detected (PubMed:12433996, PubMed:19170771, PubMed:22569481, PubMed:23755964). Also shows weak DNA-(apurinic or apyrimidinic site) lyase activity (PubMed:12433996, PubMed:19170771, PubMed:22569481, PubMed:23755964). In vivo, appears to be the primary enzyme involved in removing Sp and Gh from ssDNA in neonatal tissues (PubMed:12433996, PubMed:19170771, PubMed:22569481, PubMed:23755964).
Domains: zf-RanBP (PF00641), H2TH (PF06831), zf-GRF (PF06839)

Pathways:
Base excision repair (map03410)

Associated metabolites:
Hydantoin

Gene Ontology:
Biological process: depurination; base-excision repair, AP site formation; interstrand cross-link repair; base-excision repair
Cellular component: chromosome; nucleus; nucleoplasm
Molecular function: damaged DNA binding; MCM complex binding; class I DNA-(apurinic or apyrimidinic site) endonuclease activity; DNA N-glycosylase activity; double-stranded DNA binding; zinc ion binding; single-stranded DNA binding; bubble DNA binding; DNA-(apurinic or apyrimidinic site) lyase activity

References:
PMID 14702039, PMID 15815621, PMID 15489334, PMID 23186163, PMID 16428305, PMID 22569481, PMID 19426544, PMID 19170771, PMID 12200441, PMID 12433996, PMID 19121397, PMID 22365498, PMID 23755964